MAVS (Homo sapiens): relations recorded in PhosphoSitePlus

MAVS has its phosphorylation controlled by ABL1 [PMID 22844514, 28141795]; IKBKB [PMID 25636800, 31461653]; TBK1 [PMID 25636800, 31461653].